MNXR193735: Delta(7)-sterol 5(6)-desaturase

Reaction: isoavenasterol (MNXM1132780) + 2 a reduced b-type cytochrome (MNXM726611) + O2 (MNXM735438) = 5-dehydroisoavenasterol (MNXM1132781) + 2 an oxidized b-type cytochrome (MNXM726594) + 2 H2O (WATER)
Not balanced or not checked.
EC numbers: 1.14.19.20 (Delta(7)-sterol 5(6)-desaturase)

The same reaction in each source database:
- MetaCyc RXN-22206: isoavenasterol + 2 a ferrocytochrome b5 + dioxygen + 2 H+ => 5-dehydroisoavenasterol + 2 a ferricytochrome b5 + 2 H2O
